Equation: (6S)-6-hydroxyhyoscyamine + 2-oxoglutarate + O2 = scopolamine + succinate + CO2 + H2O + H(+)
Left side:
- (6S)-6-hydroxyhyoscyamine [(6S)-6-hydroxyhyoscyaminium]: CHEBI:57459; formula C17H24NO4, charge 1; SMILES C[NH+]1[C@H]2C[C@H](OC(=O)C(CO)c3ccccc3)C[C@@H]1[C@@H](O)C2
- 2-oxoglutarate [2-oxoglutarate(2−)]: CHEBI:16810; formula C5H4O5, charge -2; SMILES O=C([O-])CCC(=O)C(=O)[O-]
- O2 [dioxygen]: CHEBI:15379; formula O2, charge 0; SMILES O=O
Right side:
- scopolamine: CHEBI:16794; formula C17H21NO4, charge 0; SMILES CN1[C@@H]2C[C@@H](OC(=O)[C@H](CO)c3ccccc3)C[C@H]1[C@@H]1O[C@@H]12
- succinate [succinate(2−)]: CHEBI:30031; formula C4H4O4, charge -2; SMILES O=C([O-])CCC(=O)[O-]
- CO2 [carbon dioxide]: CHEBI:16526; formula CO2, charge 0; SMILES O=C=O
- H2O [water]: CHEBI:15377; formula H2O, charge 0; SMILES O
- H(+) [hydron]: CHEBI:15378; formula H, charge 1; SMILES [H+]
Reaction SMILES (left to right): C[NH+]1[C@H]2C[C@H](OC(=O)C(CO)C3=CC=CC=C3)C[C@@H]1[C@@H](O)C2.O=C([O-])CCC(=O)C(=O)[O-].O=O>>CN1[C@@H]2C[C@@H](OC(=O)[C@H](CO)C3=CC=CC=C3)C[C@H]1[C@@H]1O[C@@H]12.O=C([O-])CCC(=O)[O-].O=C=O.[H]O[H].[H+]
Status: approved, chemically balanced.

Enzymes curated in Swiss-Prot (2 proteins, 2 organisms):
- Atropa belladonna (Belladonna) (Deadly nightshade): H6H (Q9XJ43; physiological direction left-to-right; experimental; PMID:39172701)
- Hyoscyamus niger (Black henbane): H6H (P24397; physiological direction left-to-right; by similarity)

Enzyme classification: EC 1.14.20.13, 6beta-hydroxyhyoscyamine epoxidase
Gene Ontology function: GO:0047594 6-beta-hydroxyhyoscyamine epoxidase activity
Cross-references: MetaCyc 6-BETA-HYDROXYHYOSCYAMINE-EPOXIDASE-RXN; KEGG R03737
Comment: Published in: Hashimoto, T., Kohno, J. and Yamada, Y. 6beta-Hydroxyhyoscyamine epoxidase from cultured roots of Hyoscyamus niger. Phytochemistry 28 (1989) 1077–1082.
Rhea entry RHEA:12797.
